Organism: Homo sapiens
Source: HGNC, mainclass

Members (5):
GBA3, KL, KLB, LCT, LCTL

Category: Glycoside hydrolase family 1